RHEA:73403: (2R,3R)-tartrate(in) + sulfate(out) = (2R,3R)-tartrate(out) + sulfate(in)

Left side:
- (2R,3R)-tartrate [L-tartrate(2−)] (inside): CHEBI:30924; formula C4H4O6, charge -2; SMILES O=C([O-])[C@H](O)[C@@H](O)C(=O)[O-]
- sulfate (outside): CHEBI:16189; formula O4S, charge -2; SMILES O=S(=O)([O-])[O-]
Right side:
- (2R,3R)-tartrate [L-tartrate(2−)] (outside): CHEBI:30924; formula C4H4O6, charge -2; SMILES O=C([O-])[C@H](O)[C@@H](O)C(=O)[O-]
- sulfate (inside): CHEBI:16189; formula O4S, charge -2; SMILES O=S(=O)([O-])[O-]
Reaction SMILES (left to right): O=C([O-])[C@H](O)[C@@H](O)C(=O)[O-].O=S(=O)([O-])[O-]>>O=C([O-])[C@H](O)[C@@H](O)C(=O)[O-].O=S(=O)([O-])[O-]
Status: approved, transport across a membrane, chemically balanced.

Enzymes curated in Swiss-Prot (8 proteins, 6 organisms):
- Homo sapiens (Human): SLC25A14, Brain mitochondrial carrier protein 1 (O95258; experimental; PMID:31356773); SLC25A30, Kidney mitochondrial carrier protein 1 (Q5SVS4; experimental; PMID:31356773)
- Macaca fascicularis (Crab-eating macaque) (Cynomolgus monkey): SLC25A30, Kidney mitochondrial carrier protein 1 (Q8HXE3; by similarity)
- Mus musculus (Mouse): Slc25a30, Kidney mitochondrial carrier protein 1 (Q9CR58; by similarity); Slc25a14, Brain mitochondrial carrier protein 1 (Q9Z2B2; by similarity)
- Rattus norvegicus (Rat): Slc25a30, Kidney mitochondrial carrier protein 1 (Q5PQM9; by similarity)
- Xenopus laevis (African clawed frog): slc25a30, Kidney mitochondrial carrier protein 1 (Q6GQ22; by similarity)
- Xenopus tropicalis (Western clawed frog) (Silurana tropicalis): slc25a30, Kidney mitochondrial carrier protein 1 (Q5XGI1; by similarity)

Literature: PMID:31356773
